SR 48968
Mus musculus, Comparative Toxicogenomics Database, MeSH C073839

Interactions in context:
- [SR 48968 co-treated with SR 140333] inhibits the reaction [Lipopolysaccharides results in increased expression of IL1B protein] (PMID 17291600)
- [SR 48968 co-treated with SR 140333] inhibits the reaction [Lipopolysaccharides results in increased activity of MPO protein] (PMID 17291600)
